Organism: Homo sapiens

Regulation collected from pathway and interaction resources:
- BIRC6+RPS27A complex activates [this gene product] [SIGNOR; PMID 34199813]
- BIRC6+UBA52 complex activates [this gene product] [SIGNOR; PMID 34199813]
- BIRC6+UBB complex activates [this gene product] [SIGNOR; PMID 34199813]
- BIRC6+UBC complex activates [this gene product] [SIGNOR; PMID 34199813]
- RPS27A+UBE2A complex activates [this gene product] [SIGNOR; PMID 34199813]
- RPS27A+UBE2B complex activates [this gene product] [SIGNOR; PMID 34199813]
- RPS27A+UBE2C complex activates [this gene product] [SIGNOR; PMID 34199813]
- RPS27A+UBE2D1 complex activates [this gene product] [SIGNOR; PMID 34199813]
- RPS27A+UBE2D2 complex activates [this gene product] [SIGNOR; PMID 34199813]
- RPS27A+UBE2D3 complex activates [this gene product] [SIGNOR; PMID 34199813]
- RPS27A+UBE2D4 complex activates [this gene product] [SIGNOR; PMID 34199813]
- RPS27A+UBE2E1 complex activates [this gene product] [SIGNOR; PMID 34199813]
- RPS27A+UBE2E2 complex activates [this gene product] [SIGNOR; PMID 34199813]
- RPS27A+UBE2E3 complex activates [this gene product] [SIGNOR; PMID 34199813]
- RPS27A+UBE2G1 complex activates [this gene product] [SIGNOR; PMID 34199813]
- RPS27A+UBE2G2 complex activates [this gene product] [SIGNOR; PMID 34199813]
- RPS27A+UBE2H complex activates [this gene product] [SIGNOR; PMID 34199813]
- RPS27A+UBE2I complex activates [this gene product] [SIGNOR; PMID 34199813]
- RPS27A+UBE2J1 complex activates [this gene product] [SIGNOR; PMID 34199813]
- RPS27A+UBE2J2 complex activates [this gene product] [SIGNOR; PMID 34199813]
- RPS27A+UBE2K complex activates [this gene product] [SIGNOR; PMID 34199813]
- RPS27A+UBE2L3 complex activates [this gene product] [SIGNOR; PMID 34199813]
- RPS27A+UBE2L5 complex activates [this gene product] [SIGNOR; PMID 34199813]
- RPS27A+UBE2L6 complex activates [this gene product] [SIGNOR; PMID 34199813]
- RPS27A+UBE2M complex activates [this gene product] [SIGNOR; PMID 34199813]
- RPS27A+UBE2N complex activates [this gene product] [SIGNOR; PMID 34199813]
- RPS27A+UBE2NL complex activates [this gene product] [SIGNOR; PMID 34199813]
- RPS27A+UBE2Q1 complex activates [this gene product] [SIGNOR; PMID 34199813]
- RPS27A+UBE2Q2 complex activates [this gene product] [SIGNOR; PMID 34199813]
- RPS27A+UBE2R2 complex activates [this gene product] [SIGNOR; PMID 34199813]
- RPS27A+UBE2S complex activates [this gene product] [SIGNOR; PMID 34199813]
- RPS27A+UBE2T complex activates [this gene product] [SIGNOR; PMID 34199813]
- RPS27A+UBE2U complex activates [this gene product] [SIGNOR; PMID 34199813]
- RPS27A+UBE2V1 complex activates [this gene product] [SIGNOR; PMID 34199813]
- RPS27A+UBE2V2 complex activates [this gene product] [SIGNOR; PMID 34199813]
- RPS27A+UBE2W complex activates [this gene product] [SIGNOR; PMID 34199813]
- RPS27A+UBE2Z complex activates [this gene product] [SIGNOR; PMID 34199813]
- UBA52+UBE2A complex activates [this gene product] [SIGNOR; PMID 34199813]
- UBA52+UBE2B complex activates [this gene product] [SIGNOR; PMID 34199813]
- UBA52+UBE2C complex activates [this gene product] [SIGNOR; PMID 34199813]
- UBA52+UBE2D1 complex activates [this gene product] [SIGNOR; PMID 34199813]
- UBA52+UBE2D2 complex activates [this gene product] [SIGNOR; PMID 34199813]
- UBA52+UBE2D3 complex activates [this gene product] [SIGNOR; PMID 34199813]
- UBA52+UBE2D4 complex activates [this gene product] [SIGNOR; PMID 34199813]
- UBA52+UBE2E1 complex activates [this gene product] [SIGNOR; PMID 34199813]
- UBA52+UBE2E2 complex activates [this gene product] [SIGNOR; PMID 34199813]
- UBA52+UBE2E3 complex activates [this gene product] [SIGNOR; PMID 34199813]
- UBA52+UBE2G1 complex activates [this gene product] [SIGNOR; PMID 34199813]
- UBA52+UBE2G2 complex activates [this gene product] [SIGNOR; PMID 34199813]
- UBA52+UBE2H complex activates [this gene product] [SIGNOR; PMID 34199813]
- UBA52+UBE2I complex activates [this gene product] [SIGNOR; PMID 34199813]
- UBA52+UBE2J1 complex activates [this gene product] [SIGNOR; PMID 34199813]
- UBA52+UBE2J2 complex activates [this gene product] [SIGNOR; PMID 34199813]
- UBA52+UBE2K complex activates [this gene product] [SIGNOR; PMID 34199813]
- UBA52+UBE2L3 complex activates [this gene product] [SIGNOR; PMID 34199813]
- UBA52+UBE2L5 complex activates [this gene product] [SIGNOR; PMID 34199813]
- UBA52+UBE2L6 complex activates [this gene product] [SIGNOR; PMID 34199813]
- UBA52+UBE2M complex activates [this gene product] [SIGNOR; PMID 34199813]
- UBA52+UBE2N complex activates [this gene product] [SIGNOR; PMID 34199813]
- UBA52+UBE2NL complex activates [this gene product] [SIGNOR; PMID 34199813]
- UBA52+UBE2Q1 complex activates [this gene product] [SIGNOR; PMID 34199813]
- UBA52+UBE2Q2 complex activates [this gene product] [SIGNOR; PMID 34199813]
- UBA52+UBE2R2 complex activates [this gene product] [SIGNOR; PMID 34199813]
- UBA52+UBE2S complex activates [this gene product] [SIGNOR; PMID 34199813]
- UBA52+UBE2T complex activates [this gene product] [SIGNOR; PMID 34199813]
- UBA52+UBE2U complex activates [this gene product] [SIGNOR; PMID 34199813]
- UBA52+UBE2V1 complex activates [this gene product] [SIGNOR; PMID 34199813]
- UBA52+UBE2V2 complex activates [this gene product] [SIGNOR; PMID 34199813]
- UBA52+UBE2W complex activates [this gene product] [SIGNOR; PMID 34199813]
- UBA52+UBE2Z complex activates [this gene product] [SIGNOR; PMID 34199813]
- UBB+UBE2A complex activates [this gene product] [SIGNOR; PMID 34199813]
- UBB+UBE2B complex activates [this gene product] [SIGNOR; PMID 34199813]
- UBB+UBE2C complex activates [this gene product] [SIGNOR; PMID 34199813]
- UBB+UBE2D1 complex activates [this gene product] [SIGNOR; PMID 34199813]
- UBB+UBE2D2 complex activates [this gene product] [SIGNOR; PMID 34199813]
- UBB+UBE2D3 complex activates [this gene product] [SIGNOR; PMID 34199813]
- UBB+UBE2D4 complex activates [this gene product] [SIGNOR; PMID 34199813]
- UBB+UBE2E1 complex activates [this gene product] [SIGNOR; PMID 34199813]
- UBB+UBE2E2 complex activates [this gene product] [SIGNOR; PMID 34199813]
- UBB+UBE2E3 complex activates [this gene product] [SIGNOR; PMID 34199813]
- UBB+UBE2G1 complex activates [this gene product] [SIGNOR; PMID 34199813]
- UBB+UBE2G2 complex activates [this gene product] [SIGNOR; PMID 34199813]
- UBB+UBE2H complex activates [this gene product] [SIGNOR; PMID 34199813]
- UBB+UBE2I complex activates [this gene product] [SIGNOR; PMID 34199813]
- UBB+UBE2J1 complex activates [this gene product] [SIGNOR; PMID 34199813]
- UBB+UBE2J2 complex activates [this gene product] [SIGNOR; PMID 34199813]
- UBB+UBE2K complex activates [this gene product] [SIGNOR; PMID 34199813]
- UBB+UBE2L3 complex activates [this gene product] [SIGNOR; PMID 34199813]
- UBB+UBE2L5 complex activates [this gene product] [SIGNOR; PMID 34199813]
- UBB+UBE2L6 complex activates [this gene product] [SIGNOR; PMID 34199813]
- UBB+UBE2M complex activates [this gene product] [SIGNOR; PMID 34199813]
- UBB+UBE2N complex activates [this gene product] [SIGNOR; PMID 34199813]
- UBB+UBE2NL complex activates [this gene product] [SIGNOR; PMID 34199813]
- UBB+UBE2Q1 complex activates [this gene product] [SIGNOR; PMID 34199813]
- UBB+UBE2Q2 complex activates [this gene product] [SIGNOR; PMID 34199813]
- UBB+UBE2R2 complex activates [this gene product] [SIGNOR; PMID 34199813]
- UBB+UBE2S complex activates [this gene product] [SIGNOR; PMID 34199813]
- UBB+UBE2T complex activates [this gene product] [SIGNOR; PMID 34199813]
- UBB+UBE2U complex activates [this gene product] [SIGNOR; PMID 34199813]
- UBB+UBE2V1 complex activates [this gene product] [SIGNOR; PMID 34199813]
- UBB+UBE2V2 complex activates [this gene product] [SIGNOR; PMID 34199813]
- UBB+UBE2W complex activates [this gene product] [SIGNOR; PMID 34199813]
- UBB+UBE2Z complex activates [this gene product] [SIGNOR; PMID 34199813]
- UBC+UBE2A complex activates [this gene product] [SIGNOR; PMID 34199813]
- UBC+UBE2B complex activates [this gene product] [SIGNOR; PMID 34199813]
- UBC+UBE2C complex activates [this gene product] [SIGNOR; PMID 34199813]
- UBC+UBE2D1 complex activates [this gene product] [SIGNOR; PMID 34199813]
- UBC+UBE2D2 complex activates [this gene product] [SIGNOR; PMID 34199813]
- UBC+UBE2D3 complex activates [this gene product] [SIGNOR; PMID 34199813]
- UBC+UBE2D4 complex activates [this gene product] [SIGNOR; PMID 34199813]
- UBC+UBE2E1 complex activates [this gene product] [SIGNOR; PMID 34199813]
- UBC+UBE2E2 complex activates [this gene product] [SIGNOR; PMID 34199813]
- UBC+UBE2E3 complex activates [this gene product] [SIGNOR; PMID 34199813]
- UBC+UBE2G1 complex activates [this gene product] [SIGNOR; PMID 34199813]
- UBC+UBE2G2 complex activates [this gene product] [SIGNOR; PMID 34199813]
- UBC+UBE2H complex activates [this gene product] [SIGNOR; PMID 34199813]
- UBC+UBE2I complex activates [this gene product] [SIGNOR; PMID 34199813]
- UBC+UBE2J1 complex activates [this gene product] [SIGNOR; PMID 34199813]
- UBC+UBE2J2 complex activates [this gene product] [SIGNOR; PMID 34199813]
- UBC+UBE2K complex activates [this gene product] [SIGNOR; PMID 34199813]
- UBC+UBE2L3 complex activates [this gene product] [SIGNOR; PMID 34199813]
- UBC+UBE2L5 complex activates [this gene product] [SIGNOR; PMID 34199813]
- UBC+UBE2L6 complex activates [this gene product] [SIGNOR; PMID 34199813]
- UBC+UBE2M complex activates [this gene product] [SIGNOR; PMID 34199813]
- UBC+UBE2N complex activates [this gene product] [SIGNOR; PMID 34199813]
- UBC+UBE2NL complex activates [this gene product] [SIGNOR; PMID 34199813]
- UBC+UBE2Q1 complex activates [this gene product] [SIGNOR; PMID 34199813]
- UBC+UBE2Q2 complex activates [this gene product] [SIGNOR; PMID 34199813]
- UBC+UBE2R2 complex activates [this gene product] [SIGNOR; PMID 34199813]
- UBC+UBE2S complex activates [this gene product] [SIGNOR; PMID 34199813]
- UBC+UBE2T complex activates [this gene product] [SIGNOR; PMID 34199813]
- UBC+UBE2U complex activates [this gene product] [SIGNOR; PMID 34199813]
- UBC+UBE2V1 complex activates [this gene product] [SIGNOR; PMID 34199813]
- UBC+UBE2V2 complex activates [this gene product] [SIGNOR; PMID 34199813]
- UBC+UBE2W complex activates [this gene product] [SIGNOR; PMID 34199813]
- UBC+UBE2Z complex activates [this gene product] [SIGNOR; PMID 34199813]
- hsa-miR-4491 targets the mRNA of [this gene product] [miRTarBase; PMID 34149902]
- Binding partners, no direction known: GYG1 [HINT, HPRD, Lit-BM-17; PMID 11916970, 14984203, 33989636, 35893676]; [this gene product] [BioGRID, HINT; PMID 29466708, 14984203, 33989636, 35867826, 35893676, 35982226]; UBE2D1 [BioGRID, HINT; PMID 32641828, 21143188, 31802035, 36576150]

Intercellular roles and location: intracellular

Target: TRIM7
Identifier: Q9C029
Protein name: E3 ubiquitin-protein ligase TRIM7